Organism: Rattus norvegicus

Ligands in cell-cell communication lists:
1. Cort (Cortistatin): listed by ConnectomeDB2025; inferred from the human pair; PMID 11227737
2. Ghrh (Somatoliberin): listed by ConnectomeDB2025; inferred from the human pair; PMID 19088192
3. Ghrl (Appetite-regulating hormone): listed by ConnectomeDB2025; PMID 10604470, 11227737, 11314756, 12907757, 15905359, 21402696
4. Leap2: listed by ConnectomeDB2025; inferred from the human pair; PMID 29233536

Receptor: Ghsr
Protein name: Growth hormone secretagogue receptor type 1